Reaction: glycerol-di-archaetidyl-cardiolipin (MNXM1559716) + glycerol (MNXM89612) = 2 archaetidylglycerol (MNXM91373)
Mass and charge balanced.

The same reaction in each source database:
- MetaCyc: 2 2,3-bis-O-phytanyl-sn-glycero-1-phospho-3'-sn-glycerol => glycerol-di-archaetidyl-cardiolipin + glycerol

Names: cardiolipin synthase (CMP-forming)
EC numbers: 2.7.8.41 (cardiolipin synthase (CMP-forming))
Source identifiers: MetaCyc RXN-23130
MetaNetX MNXR199818
